# [D-Phe6, Leu13, Cpa14,ψ13-14]bombesin-(6-14)
Type: peptide

Targets:
1. BB1 receptor [NMBR] (antagonist; pIC50 5.0; human; PMID 19463875)
2. BB2 receptor [GRPR] (antagonist, selective; pKi 9.8; human; PMID 19463875)
3. BB2 receptor [Grpr] (antagonist; pKi 7.4; rat; PMID 10353842)
4. BB2 receptor [GRPR] (antagonist, selective; pIC50 8.9-8.9; human; PMID 19463875)